A compound

Properties:
* Formula: C11H16N5O5
* Exact mass: 298.1151
* Mol weight: 298.28

Reactions:
* 7-Methylguanosine 5'-phosphate + H2O <=> this compound + Orthophosphate (R10546, EC 3.1.3.91)

Name of this compound: N7-Methylguanosine
KEGG compound C20674

Cross-references:
* CAS: 20244-86-4
* PubChem: 172232394
* PDB-CCD: MG7[PDBj]
